Phenylacetate degradation

Organism: multiple species (generic pathway)
Source: PANTHER Pathway P02764

Phenylacetate degradation is the breakdown of the phenylacetate to succinyl-CoA as a source of energy production.
Website=http://www.biocyc.org/Ecoli/Pathways/
Reference: Voet and Voet (Textbook) Biochemistry

Steps (the source gives no order; links and order are inferred where one step's product is used by another):

Step 1: State transition
Inputs: CoA + ATP + phenylacetate
Outputs: PPi + phenylacetyl-CoA + AMP
Catalyst: Phenylacetate-CoA ligase
Leads to: step 2

Step 2: State transition
Inputs: O2 + phenylacetyl-CoA
Outputs: cis-dihydrodiol phenylacetyl-CoA
Catalyst: Phenylacetate-CoA oxygenase
Leads to: step 3

Step 3: State transition
Inputs: CoA + cis-dihydrodiol phenylacetyl-CoA + H2O
Outputs: acetyl-CoA + 3-hydroxyadipyl-CoA
Catalyst: Enoyl-CoA dehydratase
Leads to: step 4

Step 4: State transition
Inputs: NADP + 3-hydroxyadipyl-CoA
Outputs: ketoadipyl-CoA + NADPH
Catalyst: 3-Hydroxyacyl-CoA-dehydrogenase
Leads to: step 5

Step 5: State transition
Inputs: ketoadipyl-CoA + CoA
Outputs: succinyl-CoA + acetyl-CoA
Catalyst: Ketothiolase